A compound

[Properties]
- Formula: C42H60O4
- Exact mass: 628.4492
- Mol weight: 628.92

[Reactions]
- R.g.-Keto I <=> this compound (R07847)

[Pathways]
- Carotenoid biosynthesis (map00906)

[Classification]
- Lipids > PR  Prenol lipids > PR01 Isoprenoids > PR0107 C40 isoprenoids (tetraterpenes)

The compound described above: R.g.-Keto III
KEGG compound C16278

[Cross-references]
- PubChem: 47205586
- ChEBI: 80415
- LIPIDMAPS: LMPR01070492
- KNApSAcK: C00023065
- NIKKAJI: J2.799.370B
